One subsystem of iG2583_1286, a genome-scale metabolic model of Escherichia coli O55:H7 str. CB9615: 1 reaction and 5 genes.

reaction | equation | compartment | EC | gene rule | PMID
Salmochelin S4 Fe III transport via ton system extracellular | H+ [periplasm] + Salmochelin-S4-Fe-III [extracellular space] -> H+ [cytosol] + Salmochelin-S4-Fe-III [periplasm] | several | - | (fepA [G2583_0746] or cirA [G2583_2698]) and (tonB [G2583_1525] and exbD [G2583_3729] and exbB [G2583_3730]) | -

Genes: fepA, cirA, tonB, exbD, exbB

Subsystem: Transport Outer Membrane